Pyruvate fermentation to lactate in Fundulus heteroclitus (Killifish) (Mummichog)

Class: Fermentation

Sub-pathway: (S)-lactate from pyruvate
Step 1 of 1: L-lactate dehydrogenase A chain, gene ldha, UniProt Q92055, EC 1.1.1.27
  (S)-lactate + NAD(+) <=> pyruvate + NADH + H(+) [RHEA:23444]
  Location: Cytoplasm
  Function: Interconverts simultaneously and stereospecifically pyruvate and lactate with concomitant interconversion of NADH and NAD(+).
  Evidence for the pathway: by similarity
Step 1 of 1: L-lactate dehydrogenase B chain, gene ldhb, UniProt P20373, EC 1.1.1.27
  (S)-lactate + NAD(+) <=> pyruvate + NADH + H(+) [RHEA:23444]
  Location: Cytoplasm
  Function: Interconverts simultaneously and stereospecifically pyruvate and lactate with concomitant interconversion of NADH and NAD(+).
  Evidence for the pathway: by similarity
Step 1 of 1: L-lactate dehydrogenase C chain, gene ldhc, UniProt Q06176, EC 1.1.1.27
  (S)-lactate + NAD(+) <=> pyruvate + NADH + H(+) [RHEA:23444]
  Location: Cytoplasm
